Protein: FCHSD2 (FCH and double SH3 domains 2)
Species: Homo sapiens
Database: PhosphoSitePlus regulatory sites
Protein type: Adaptor/scaffold
UniProt: O94868

Modified sites with a known effect (1):
- S681 phosphorylation: SSLYFPRsPSANEKS | function: intracellular localization | process: endocytosis, induced; carcinogenesis, inhibited; cell growth, inhibited; cell motility, inhibited; signaling pathway regulation | note: EGFR/Ras/ERK1/2 pathway | PMID 30249660
